Organisms with evidence: Fragaria x ananassa, Saccharomyces cerevisiae S288C
Source: MetaCyc

Reaction steps:
1. D-ribose + glycine => norfuraneol + 2 H2O + glycine (spontaneous)
2. norfuraneol + acetaldehyde => (2E)-2-ethylidene-4-hydroxy-5-methyl-3(2H)-furanone + H2O (spontaneous)
3. (2E)-2-ethylidene-4-hydroxy-5-methyl-3(2H)-furanone + NADPH + H+ => homofuraneol + NADP+ (EC 1.3.1.105)
   enzyme: (2E)-2-ethylidene-4-hydroxy-5-methyl-3(2H)-furanone reductase [Fragaria x ananassa], encoded by QR (Q84V25)
   enzyme: (2E)-2-ethylidene-4-hydroxy-5-methyl-3(2H)-furanone reductase [Saccharomyces cerevisiae], encoded by YNL134C

Genes (2): QR, YNL134C

Pathway name: homofuraneol biosynthesis

Identifier: PWY-7910
Pathway class: Aroma Compound Biosynthesis
Expected taxonomic range: Fungi
